# ribosome assembly protein 1
KEGG ortholog K14853
Symbol: RSA1

Genes in model organisms:
* Saccharomyces cerevisiae (budding yeast): RSA1
